Type: protein
Organism: Homo sapiens

Targets:
- [this protein] down-regulates Apoptosis (phenotype) (indirect). PMID 18626062
- [this protein] up-regulates the quantity of cyclic ADP-ribose (small molecule) by chemical modification. PMID 18626062
- [this protein] up-regulates the quantity of nicotinamide (small molecule) by chemical modification. PMID 18626062
- [this protein] up-regulates the quantity of nicotinic acid-adenine dinucleotide phosphate (small molecule) by chemical modification. PMID 18626062
- [this protein] down-regulates the quantity of NAD(+) (small molecule) by chemical modification. PMID 18626062
- [this protein] down-regulates the quantity of NADP(+) (small molecule) by chemical modification. PMID 18626062
- [this protein] down-regulates the quantity of NMN(+) (small molecule) by chemical modification. PMID 18626062
- [this protein] up-regulates the quantity of OXT by relocalization (indirect). PMID 17287729

Regulator: CD38
Identifier: P28907
Protein name: ADP-ribosyl cyclase/cyclic ADP-ribose hydrolase 1